Pathway figure: Bacterial cyclic di-adenosine monophosphate in the host immune response
Paper: The role of bacterial cyclic di-adenosine monophosphate in the host immune response. Xingqun Cheng, et al. Front Microbiol. 2022;13:958133. PMC9465037, F1
Possible Homo sapiens genes, matched automatically to the figure's text: AADAC, FBXW4, ATP8A2, DHH, S100G, S100A6

Caption: The cyclic di-adenosine monophosphate (c-di-AMP) signal system. c-di-AMP can be synthesized from ATP via proteins containing the DAC domain, and proteins containing DHH/DHHA1 domain can degrade c-di-AMP into AMP or pApA. The external stimuli can induce the production of c-di-AMP, which then binds to the receptors such as DarA, KdpD, KtrA, KtrC, and CabP. The c-di-AMP signaling pathway is involved in many bacterial physiological activities, such as the cell cycle, cell wall stability, environmental stress response, biofilm formation, and host immune response.
